Reaction catalysed:
- an acyl-CoA + L-glutamine = an N(2)-acyl-L-glutamine + CoA + H(+)
Rhea reactions: an acyl-CoA + L-glutamine = an N(2)-acyl-L-glutamine + CoA + H(+) (RHEA:18469)

Swiss-Prot proteins (2 in 1 organisms):
- Homo sapiens (Human): GLYATL1 (Q969I3), GLYATL1B (A0A0U1RQE8)

This is EC 2.3.1.68, glutamine N-acyltransferase.
Class: Transferases (EC 2.-.-.-) > Acyltransferases (EC 2.3.-.-) > Transferring groups other than amino-acyl groups (EC 2.3.1.-)
Comments:
- Phenylacetyl-CoA and (indol-3-yl)acetyl-CoA, but not benzoyl-CoA, can act as acyl donor.
- Not identical with EC 2.3.1.13 or EC 2.3.1.71.
